GAP43
Organism: Homo sapiens
Identifier: P17677
Protein name: Neuromodulin

Regulation collected from pathway and interaction resources:
- PRKCB (Protein kinase C beta type) acts on GAP43 [HPRD, NetworKIN, PhosphoPoint, PhosphoSite, SIGNOR, iPTMnet; PMID 2140056, 8694767, 17570479]
- CSNK2A1 (Casein kinase II subunit alpha) acts on GAP43 [HPRD, Kinexus, PhosphoSite, SIGNOR, iPTMnet; PMID 1828073, 9349568]
- PRKCA (Protein kinase C alpha type) activates GAP43 [CA1, Cui2007, Wang; PMID 2562806, 7891109]
- CSNK2A1+CSNK2B complex acts on GAP43 [SPIKE; PMID 1828073]
- LYPLA2 (Acyl-protein thioesterase 2) inhibits GAP43 [SIGNOR; PMID 21152083]
- MAPK1 (Mitogen-activated protein kinase 1) acts on GAP43 [Kinexus; PMID 8077193]
- MAPK3 (Mitogen-activated protein kinase 3) acts on GAP43 [Kinexus; PMID 8077193]
- Signalling regulators without a cited paper, each acts on GAP43: PRKCE [iPTMnet]
- ANKRD11 (Ankyrin repeat domain-containing protein 11) induces transcription of GAP43 [SIGNOR; PMID 29274743]
- AR (Androgen receptor) regulates transcription of GAP43 [HTRIdb; PMID 20610535]
- CREB1 (Cyclic AMP-responsive element-binding protein 1) represses transcription of GAP43 [TFactS; PMID 14973073]
- E2F4 (Transcription factor E2F4) regulates transcription of GAP43 [HTRIdb; PMID 17531812]
- NEUROD6 (Neurogenic differentiation factor 6) induces transcription of GAP43 [ExTRI, GEREDB, GOA; PMID 12562512]
- NFKB1+RELA complex induces transcription of GAP43 [SIGNOR; PMID 26865625]
- STAT3 (Signal transducer and activator of transcription 3) induces transcription of GAP43 [SIGNOR; PMID 26865625]
- hsa-miR-17-5p targets the mRNA of GAP43 [miRTarBase; PMID 32095982]
- Phosphorylation at Ser41 by PRKCB [HPRD, KEA, SIGNOR; PMID 17570479, 2140056, 8694767]
- Phosphorylation at Ser77 by PRKCB [HPRD, PhosphoSite]
- Phosphorylation at Thr87 by CSNK2A1 [KEA; PMID 9349568]
- Phosphorylation at Ser151 by MAPK1 [KEA; PMID 8077193]; MAPK3 [KEA; PMID 8077193]
- Phosphorylation at Ser202 by CSNK2A1 [HPRD, KEA, SIGNOR; PMID 1828073]
- Phosphorylation at Ser203 by CSNK2A1 [HPRD, KEA, SIGNOR; PMID 1828073, 9349568]
- Phosphorylation at Ser238 by CSNK2A1 [HPRD]
- Phosphorylation at Ser239 by CSNK2A1 [HPRD]
- Binding partners, no direction known: CALM1 [DIP, HPRD, SPIKE; PMID 8872303, 12805215, 8900147, 16189514]; CALM2 [DIP, SPIKE; PMID 8872303, 16189514]; PRKCD [HPRD, IntAct; PMID 9139733]

Intercellular roles and location: intracellular, plasma membrane
NetPath pathways: Leptin